Relations of Homo sapiens OR8K1 in Comparative Toxicogenomics Database, through Pathway Commons
This database curates links between chemicals and genes. Its gene-to-gene pairs are inferred by rule, often only because both genes are linked to the same chemical, so the cited papers may not show a direct effect.

OR8K1 is affected by (+)-catechin [PMID 24763279]; CGP 52608 [PMID 28238834]; benzo[a]pyrene [PMID 27901495].
OR8K1 is in a complex with RORA.